D-erythro-Isocitric acid (cpd02812) in ModelSEED biochemistry

formula C6H5O7, charge -3, mass 189.0; SMILES O=C([O-])C[C@H](C(=O)[O-])[C@H](O)C(=O)[O-]; InChIKey ODBLHEXUDAPZAU-OKKQSCSOSA-K

Synonyms: (1S,2S)-1-hydroxypropane-1,2,3-tricarboxylate; (1S,2S)-1-Hydroxypropane-1,2,3-tricarboxylate; D-erythro-isocitrate; L-alloisocitrate; allocitrate; threo-DS-isocitrate

KEGG C04617; MetaCyc CPD-10748; ChEBI 15563

Formed in:
- D-threo-Isocitric acid <=> D-erythro-Isocitric acid (rxn01665, EC 5.1.2.6)
- Citrate <=> D-erythro-Isocitric acid (rxn15172, EC 4.2.1.3)
Consumed in:
- NADP + D-erythro-Isocitric acid <=> NADPH + CO2 + 2-Oxoglutarate (rxn15023, EC 1.1.1.42)
- D-erythro-Isocitric acid <=> Succinate + Glyoxalate (rxn15046, EC 4.1.3.1)
- NAD + D-erythro-Isocitric acid <=> NADH + CO2 + 2-Oxoglutarate (rxn15057, EC 1.1.1.286)
- NADP + D-erythro-Isocitric acid <=> NADPH + H+ + Oxalosuccinate (rxn15279, EC 1.1.1.42)
- D-erythro-Isocitric acid <=> H2O + cis-Aconitate (rxn15281, EC 4.2.1.3)
- Caffeoyl-CoA + D-erythro-Isocitric acid <=> CoA + 2-Caffeoylisocitrate (rxn15283, EC 2.3.1.126)